MNXR142955: Cathode (reduced) exchange

Reaction: Cathode (reduced) (MNXM148129) [side 1] = Cathode (reduced) (MNXM148129) [side 2]
Mass and charge balanced. Transport between compartments.

The same reaction in each source database:
- BiGG EX_elcr_e (Cathode (reduced) exchange): Cathode (reduced) [model boundary] = Cathode (reduced) [extracellular]
